Curated chemical-gene interactions, Comparative Toxicogenomics Database
Organism: Felis catus

Effects on cell and tissue processes:
- [bexagliflozin affects fructosamine metabolic process] which affects the abundance of the compound, in Serum (PMID 37148170)

Compound: Fructosamine (MeSH D019270)
